MNXR193561: reaction in the MetaNetX namespace

Reaction: L-homocysteine + Co-Methyl-Co-5-hydroxybenzimidazolylcob(I)amide = H(+) + 5-Hydroxybenzimidazolylcobamide + L-methionine
Mass and charge balanced.
Compounds:
- L-homocysteine (MNXM123; chebi:58199), C4H9NO2S, charge 0, SMILES [NH3+][C@@H](CCS)C(=O)[O-]
- Co-Methyl-Co-5-hydroxybenzimidazolylcob(I)amide (MNXM5684; seedM:cpd02842), C61H85CoN13O15P, charge -2, SMILES CC1=C2N3C(=C(CCC(N)=O)[C@]2(C)CC(N)=O)C=C2[N+]4=C(C(C)=C5N6[C@@H]7[C@H](CC(N)=O)[C@@]5(C)CCC(=O)NC[C@@H](C)OP(=O)([O-])O[C@H]5[C@@H](O)[C@H](O[C@@H]5CO)[N+]5=CN(C8=CC([O-])=CC=C85)[Co-3]364(C)[N+]3=C1[C@@H](CCC(N)=O)[C@](C)(CC(N)=O)[C@]73C)[C@@H](CCC(N)=O)C2(C)C
- H(+) (MNXM1; mnx:PROTON), H, charge 1, SMILES [H+]
- 5-Hydroxybenzimidazolylcobamide (MNXM729159; seedM:cpd02509), C60H82CoN13O15P, charge -3, SMILES CC1=C2N3C(=C(CCC(N)=O)[C@]2(C)CC(N)=O)C=C2[N+]4=C(C(C)=C5N6[C@@H]7[C@H](CC(N)=O)[C@@]5(C)CCC(=O)NC[C@@H](C)OP(=O)([O-])O[C@H]5[C@@H](O)[C@H](O[C@@H]5CO)[N+]5=CN(C8=CC([O-])=CC=C85)[Co-4]364[N+]3=C1[C@@H](CCC(N)=O)[C@](C)(CC(N)=O)[C@]73C)[C@@H](CCC(N)=O)C2(C)C
- L-methionine (MNXM738804; chebi:57844), C5H11NO2S, charge 0, SMILES CSCC[C@H]([NH3+])C(=O)[O-]
EC numbers: 2.1.1.M84

The same reaction in each source database:
- MetaCyc RXN-21955: Coalpha-[alpha-(5-hydroxybenzimidazolyl)]-Cobeta-methylcob(III)amide-[MtrA protein] + L-homocysteine => Coalpha-[alpha-(5-hydroxybenzimidazolyl)]-cob(I)amide-[MtrA protein] + L-methionine + H+
